Reaction: 1,2-Diacyl-sn-glycerol(18:0/20:4(5Z,8Z,11Z,14Z)) + CDP-ethanolamine = Phosphatidylethanolamine(18:0/20:4(5Z,8Z,11Z,14Z)) + CMP
Not balanced or not checked.

The same reaction in each source database:
- BiGG: CMP C9H12N3O8P + H+ + Phosphatidylethanolamine(18:0/20:4(5Z,8Z,11Z,14Z)) = CDPethanolamine C11H19N4O11P2 + 1,2-Diacyl-sn-glycerol(18:0/20:4(5Z,8Z,11Z,14Z))

Names: CDP-ethanolamine: diacylglycerol ethanolamine phosphotransferase (18:0/20:4(5Z,8Z,11Z,14Z))

Source identifiers: BiGG ETHAPT_STC_ARA_c
MetaNetX MNXR156275
